Relations of Homo sapiens MORN1 in Comparative Toxicogenomics Database, through Pathway Commons
Gene-to-gene relations here were derived automatically, often by joining two papers through a shared chemical. They need not mean that one gene acts on the other.

MORN1 has its expression controlled by INS [PMID 28628672].
MORN1 is affected by (+)-catechin [PMID 24763279]; 3-isobutyl-1-methyl-7H-xanthine [PMID 28628672]; aflatoxin B1 [PMID 30157460]; benzo[a]pyrene [PMID 27901495]; benzo[e]pyrene [PMID 30157460]; bisphenol A [PMID 31601247]; bisphenol F [PMID 28628672]; cisplatin [PMID 27392435]; dexamethasone [PMID 28628672]; indometacin [PMID 28628672]; methapyrilene [PMID 30157460]; propanal [PMID 26079696]; sunitinib [PMID 31533062]; urethane [PMID 28818685].